caffeoyl-CoA O-methyltransferase
Rhea reaction RHEA:16925

Enzyme classification: EC 2.1.1.104, caffeoyl-CoA O-methyltransferase
Equation: (E)-caffeoyl-CoA + S-adenosyl-L-methionine = (E)-feruloyl-CoA + S-adenosyl-L-homocysteine + H(+)
Left side:
- (E)-caffeoyl-CoA [trans-caffeoyl-CoA(4−)]: CHEBI:87136; formula C30H38N7O19P3S, charge -4; SMILES CC(C)(COP(=O)([O-])OP(=O)([O-])OC[C@H]1O[C@@H](n2cnc3c(N)ncnc32)[C@H](O)[C@@H]1OP(=O)([O-])[O-])[C@@H](O)C(=O)NCCC(=O)NCCSC(=O)/C=C/c1ccc(O)c(O)c1
- S-adenosyl-L-methionine [S-adenosyl-L-methionine zwitterion]: CHEBI:59789; formula C15H23N6O5S, charge 1; SMILES C[S+](CC[C@H]([NH3+])C(=O)[O-])C[C@H]1O[C@@H](n2cnc3c(N)ncnc32)[C@H](O)[C@@H]1O
Right side:
- (E)-feruloyl-CoA [trans-feruloyl-CoA(4−)]: CHEBI:87305; formula C31H40N7O19P3S, charge -4; SMILES COc1cc(/C=C/C(=O)SCCNC(=O)CCNC(=O)[C@H](O)C(C)(C)COP(=O)([O-])OP(=O)([O-])OC[C@H]2O[C@@H](n3cnc4c(N)ncnc43)[C@H](O)[C@@H]2OP(=O)([O-])[O-])ccc1O
- S-adenosyl-L-homocysteine [S-adenosyl-L-homocysteine zwitterion]: CHEBI:57856; formula C14H20N6O5S, charge 0; SMILES Nc1ncnc2c1ncn2[C@@H]1O[C@H](CSCC[C@H]([NH3+])C(=O)[O-])[C@@H](O)[C@H]1O
- H(+) [hydron]: CHEBI:15378; formula H, charge 1; SMILES [H+]
Reaction SMILES (left to right): CC(C)(COP(=O)([O-])OP(=O)([O-])OC[C@H]1O[C@@H](N2C=NC3=C2N=CN=C3N)[C@H](O)[C@@H]1OP(=O)([O-])[O-])[C@@H](O)C(=O)NCCC(=O)NCCSC(=O)/C=C/C1=CC(O)=C(O)C=C1.C[S+](CC[C@H]([NH3+])C(=O)[O-])C[C@H]1O[C@@H](N2C=NC3=C2N=CN=C3N)[C@H](O)[C@@H]1O>>COC1=C(O)C=CC(/C=C/C(=O)SCCNC(=O)CCNC(=O)[C@H](O)C(C)(C)COP(=O)([O-])OP(=O)([O-])OC[C@H]2O[C@@H](N3C=NC4=C3N=CN=C4N)[C@H](O)[C@@H]2OP(=O)([O-])[O-])=C1.NC1=NC=NC2=C1N=CN2[C@@H]1O[C@H](CSCC[C@H]([NH3+])C(=O)[O-])[C@@H](O)[C@H]1O.[H+]
Status: approved, chemically balanced.
Gene Ontology function: GO:0042409 caffeoyl-CoA O-methyltransferase activity
Cross-references: MetaCyc CAFFEOYL-COA-O-METHYLTRANSFERASE-RXN; KEGG R01942

Enzymes curated in Swiss-Prot (34 proteins, 20 organisms):
- Arabidopsis thaliana (Mouse-ear cress): CCOAOMT1, Caffeoyl-CoA O-methyltransferase 1 (O49499; experimental; PMID:18547395); At4g26220, Probable caffeoyl-CoA O-methyltransferase At4g26220 (Q9C5D7); At1g67980, Putative caffeoyl-CoA O-methyltransferase At1g67980 (Q9C9W3)
- Petunia hybrida (Petunia): CCOAOMT3, Caffeoyl-CoA O-methyltransferase 3 (A0A0S2UWA5; physiological direction left-to-right; experimental; PMID:26620524); CCOAOMT1, Caffeoyl-CoA O-methyltransferase 1 (A0A0S2UWC9; physiological direction left-to-right; experimental; PMID:26620524); CCOAOMT2, Caffeoyl-CoA O-methyltransferase 2 (A0A0S2UWT1; physiological direction left-to-right; experimental; PMID:26620524)
- Citrus natsudaidai (Natsudaidai orange) (Japanese summer orange): Caffeoyl-CoA O-methyltransferase (Q9SLP8)
- Dictyostelium discoideum (Social amoeba): omt1, Probable caffeoyl-CoA O-methyltransferase 3 (Q55AS5); omt6, Probable caffeoyl-CoA O-methyltransferase 2 (Q86IC8); omt5, Probable caffeoyl-CoA O-methyltransferase 1 (Q86IC9)
- Eucalyptus globulus (Tasmanian blue gum): CCOMT, Caffeoyl-CoA O-methyltransferase 1 (O81185); CCOAOMT2, Caffeoyl-CoA O-methyltransferase 2 (Q9SWB8)
- Eucalyptus gunnii (Cider gum): Caffeoyl-CoA O-methyltransferase (O04854)
- Medicago sativa (Alfalfa): CCOMT, Caffeoyl-CoA O-methyltransferase (Q40313)
- Mesembryanthemum crystallinum (Common ice plant) (Cryophytum crystallinum): Caffeoyl-CoA O-methyltransferase (O65162)
- Nicotiana tabacum (Common tobacco): CCOAOMT5, Caffeoyl-CoA O-methyltransferase 5 (O04899); CCOAOMT1, Caffeoyl-CoA O-methyltransferase 1 (O24144); CCOAOMT2, Caffeoyl-CoA O-methyltransferase 2 (O24149); CCOAOMT3, Caffeoyl-CoA O-methyltransferase 3 (O24150); CCOAOMT4, Caffeoyl-CoA O-methyltransferase 4 (O24151); CCOAOMT6, Caffeoyl-CoA O-methyltransferase 6 (Q42945)
- Petroselinum crispum (Parsley) (Petroselinum hortense): Caffeoyl-CoA O-methyltransferase (P28034)
- Pinus pinaster (Maritime pine): Probable caffeoyl-CoA O-methyltransferase (P81081)
- Pinus taeda (Loblolly pine): CCOAOMT, Caffeoyl-CoA O-methyltransferase (Q9ZTT5)
- Populus kitakamiensis (Aspen) (Populus sieboldii x Populus grandidentata): Caffeoyl-CoA O-methyltransferase (P93711)
- Populus tremuloides (Quaking aspen): Caffeoyl-CoA O-methyltransferase (Q43095)
- Populus trichocarpa (Western balsam poplar) (Populus balsamifera subsp. trichocarpa): CCOAOMT1, Caffeoyl-CoA O-methyltransferase 1 (O65862); CCOAOMT2, Caffeoyl-CoA O-methyltransferase 2 (O65922)
- Solanum tuberosum (Potato): CCOAOMT, Caffeoyl-CoA O-methyltransferase (Q8H9B6)
- Stellaria longipes (Longstalk starwort) (Alsine longipes): Caffeoyl-CoA O-methyltransferase (Q43161)
- Vitis vinifera (Grape): Caffeoyl-CoA O-methyltransferase (Q43237)
- Zea mays (Maize): CCOAOMT2, Caffeoyl-CoA O-methyltransferase 2 (Q9XGD5); CCOAOMT1, Caffeoyl-CoA O-methyltransferase 1 (Q9XGD6)
- Zinnia elegans (Garden zinnia) (Zinnia violacea): CCOAOMT, Caffeoyl-CoA O-methyltransferase (Q41720)

Literature: PMID:15734921, PMID:18547395
